MNXR184242: glutaminyl-peptide cyclotransferase

Reaction: NH4(+) (MNXM729302) + Protein-N-terminal-5-oxo-prolines (MNXM744337) = Proteins-with-N-Terminal-L-Glutamine (MNXM744239)
Mass and charge balanced.
Compounds:
- NH4(+) (MNXM729302; chebi:28938), H4N, charge 1, SMILES [H][N+]([H])([H])[H]
- Protein-N-terminal-5-oxo-prolines (MNXM744337; seedM:cpd37002), C7H8N2O3*2, charge 0, SMILES [*]C(=O)[C@H]([*])NC(=O)[C@@H]1CCC(=O)N1
- Proteins-with-N-Terminal-L-Glutamine (MNXM744239; seedM:cpd36455), C7H12N3O3*2, charge 1, SMILES [*]C(=O)[C@H]([*])NC(=O)[C@@H]([NH3+])CCC(N)=O
EC numbers: 2.3.2.5 (glutaminyl-peptide cyclotransferase)

The same reaction in each source database:
- ModelSEED rxn41770: Proteins-with-N-Terminal-L-Glutamine = NH3 + Protein-N-terminal-5-oxo-prolines
